3-hydroxy-3-(4-hydroxyphenyl)propanoate = 4-hydroxybenzaldehyde + acetate
Rhea reaction RHEA:79455

Left side:
- 3-hydroxy-3-(4-hydroxyphenyl)propanoate: CHEBI:229975; formula C9H9O4, charge -1; SMILES O=C([O-])CC(O)c1ccc(O)cc1
Right side:
- 4-hydroxybenzaldehyde: CHEBI:17597; formula C7H6O2, charge 0; SMILES O=Cc1ccc(O)cc1
- acetate: CHEBI:30089; formula C2H3O2, charge -1; SMILES CC(=O)[O-]
Reaction SMILES (left to right): O=C([O-])CC(O)C1=CC=C(O)C=C1>>[H]C(=O)C1=CC=C(O)C=C1.CC(=O)[O-]
Status: approved, chemically balanced.
Cross-references: MetaCyc RXN-24257
Comment: RHEA:79455 part of RHEA:78827

Literature: PMID:12423881
